Disease: Fallopian tube cancer
KEGG disease H01554
Category: Cancer

Fallopian tube cancer is a rare, aggressive gynecologic malignancy. Recent genetic and immunohistochemical studies strongly suggest that high-grade serous adenocarcinoma (SAC) involving the ovary likely arises from distal fallopian tube epithelium, indicating that some ovarian cancers develop in the fallopian tube and are then spread to the ovary. Fallopian tube cancers are similar to ovarian cancer with respect to the proportion of tumors with abnormal expression of c-erbB-2 and p53. It has been proposed that the p53 signature is the earliest step in the pathogenesis of fallopian tube cancer. In this model, tubal epithelium on the fimbria experiences genotoxic damage and, as a result, the secretory cell exhibits over-accumulation of p53 protein (p53 signature). There is also some evidence that BRCA-1 and BRCA-2 mutations and c-myc have a major role in tumorgenesis.

## Genes
  BRCA1 (mutation) (BRCA1 DNA repair associated)
  BRCA2 (mutation) (BRCA2 DNA repair associated)
  TP53 (overexpression) (tumor protein p53)
  ERBB2 (overexpression) (erb-b2 receptor tyrosine kinase 2)
  c-myc (overexpression) (MYC proto-oncogene, bHLH transcription factor)

## Drugs
  Bevacizumab
  Mirvetuximab soravtansine (folate receptor alpha positive)
  Niraparib tosylate (BRCA mutated)
  Relacorilant

## Classification
  Human diseases in ICD-11 classification > 02 Neoplasms > Malignant neoplasms, except primary neoplasms of lymphoid, haematopoietic, central nervous system or related tissues > Malignant neoplasms, stated or presumed to be primary, of specified sites, except of lymphoid, haematopoietic, central nervous system or related tissues > Malignant neoplasms of female genital organs > 2C74  Malignant neoplasms of fallopian tube

## Cross-references
  ICD-11: 2C74
  MeSH: D005185

## References
  Horng HC et al. Primary fallopian tube cancer: domestic data and up-to-date review. Taiwan J Obstet Gynecol 53:287-92 (2014) PMID:25286779 [marker]
  Kalampokas E et al. Primary fallopian tube carcinoma. Eur J Obstet Gynecol Reprod Biol 169:155-61 (2013) PMID:23622731 [description, gene, marker, drug]
  Nik NN et al. Origin and pathogenesis of pelvic (ovarian, tubal, and primary peritoneal) serous carcinoma. Annu Rev Pathol 9:27-45 (2014) doi:10.1146/annurev-pathol-020712-163949
  Haruta S et al. Molecular genetics and epidemiology of epithelial ovarian cancer (Review). Oncol Rep 26:1347-56 (2011) doi:10.3892/or.2011.1456
  Sama AR and Schilder RJ. Refractory fallopian tube carcinoma - current perspectives in pathogenesis and management. Int J Womens Health 6:149-57 (2014) PMID:24511245 [gene, drug]
  Lacy MQ et al. c-erbB-2 and p53 expression in fallopian tube carcinoma. PMID:7773939
  Vang R et al. Fallopian tube precursors of ovarian low- and high-grade serous neoplasms. Histopathology 62:44-58 (2013) doi:10.1111/his.12046
  Keating GM. Bevacizumab: a review of its use in advanced cancer. Drugs 74:1891-925 (2014) PMID:25315029 [drug]
